A KEGG ortholog group

Pathways
Base excision repair (map03410)

Functional classification
KEGG Orthology (KO) > Brite Hierarchies > Protein families: genetic information processing > Transcription factors
KEGG Orthology (KO) > Brite Hierarchies > Protein families: genetic information processing > DNA repair and recombination proteins
Enzymes > 3. Hydrolases > 3.2  Glycosylases > 3.2.2  Hydrolysing N-glycosyl compounds > 3.2.2.21  DNA-3-methyladenine glycosylase II
Transcription factors > Prokaryotic type > Helix-turn-helix > AraC family
DNA repair and recombination proteins > Prokaryotic type > SSBR (single strand breaks repair) > BER (base exicision repair) > DNA glycosylases

Name of this ortholog: AraC family transcriptional regulator, regulatory protein of adaptative response / DNA-3-methyladenine glycosylase II
KEGG ortholog K13529
Symbol: ada-alkA
EC: 3.2.2.21

Genes in model organisms
Mycobacterium tuberculosis H37Rv: alkA

Cross-references
COG: COG2169 COG0122
GO: 0003905

References
Nouvel LX et al. A non-sense mutation in the putative anti-mutator gene ada/alkA of Mycobacterium tuberculosis and M. bovis isolates suggests convergent evolution. BMC Microbiol 7:39 (2007) doi:10.1186/1471-2180-7-39
